Organism: Homo sapiens

Steps, following the curated links (steps without a link are placed after those that make their inputs):

1. IL1F10 binds IL1RAPL1
Interleukins are immunomodulatory proteins that elicit a wide array of responses in cells and tissues. Interleukin 1 family member 10 (IL1F10, IL 38) is a member of the IL1 family (Lin et al. 2001, Bensen et al. 2001 IL1F10 is produced in Human apoptotic cells (Mora et al. 2016) and human epidermal keratinocytes (based on mRNA studies) (Boutet M A et al. 2016). Full length (1 – 152 amino acids) IL1F10 can bind Interleukin 1 receptor accessory protein like 1 (IL1RAPL1) (Mora et al. 2016). N-terminally truncated IL1F10 (20 – 152 amino acids) is also known to bind IL1RAPL1 but with much higher affinity. The physiological significance of full length IL1F10 binding to IL1RAPL1 is not known.
Equation: IL1RAPL1 [plasma membrane] + IL1F10 (IL38) [extracellular region] → IL1F10:IL1RAPL1 [plasma membrane]
Where:
  IL1F10:IL1RAPL1 = complex of IL1RAPL1, IL1F10 (IL38)
PMID: 26701127, 11747621, 11278614, 26892022
Followed by: step 2

2. MAPK8 phosphorylation
Interleukin 1 family member 10 (IL1F10, IL 38) is a member of the IL1 family (Lin et al. 2001, Bensen et al. 2001). IL1F10 can bind with X linked interleukin 1 receptor accessory protein like 1 (IL 1RAPL 1) (Mora et al. 2016). Stimulated IL1RAPL1 can activate Mitogen Activated Protein Kinase 8 (MAPK8, JNK1) signaling, which is required for transcription factor AP 1 activation (Born T L et al. 2000, Khan J A et al. 2004). Full length (1 – 152 amino acids) and N terminal truncated (20 – 152 amino acids) IL1F10 can bind with IL1RAPL1. The binding affinity of truncated IL1F10 is much higher than that of the full length. Binding of truncated IL1F10 to IL1RAPL1 results in inhibition of JNK signaling, which consequently leads to IL6 suppression (Mora et al. 2016). This is represented as a black box event because the mechanism of MAPK8 activation by IL1RAPL1 is uncertain.
Equation: 2 ATP + MAPK8 → 2 ADP + p-T,Y-MAPK8
Location: cytosol
Activators (+): IL1RAPL1 [plasma membrane]
Negative regulators: IL1F10(?-152):IL1RAPL1 [plasma membrane]
Where:
  p-T,Y-MAPK8: with O-phospho-L-threonine, O4'-phospho-L-tyrosine
  IL1F10(?-152):IL1RAPL1 = complex of IL1RAPL1, IL1F10(?-152) (IL38)
PMID: 10882729, 11747621, 15123616, 20714405, 11278614, 26892022

3. IL1F10 is cleaved
Interleukins are immunomodulatory proteins that elicit a wide array of responses in cells and tissues. Interleukin 1 family member 10 (IL1F10, IL 38) is a member of the IL1 family (Lin et al. 2001, Bensen et al. 2001). IL1F10 is produced in Human apoptotic cells (Mora et al. 2016) and human epidermal keratinocytes (based on mRNA studies) (Boutet M A et al. 2016). Like several other IL1 family members, IL1F10 is synthesized as precursors that require N terminal processing to attain full receptor agonist or antagonist function. The N terminal truncation of IL1F10 precursor occurs during apoptosis and the predicted cleavage site is at amino acid 19 (Mora et al. 2016). The proteases from apoptosis are believed to be the responsible for the cleavage process. This truncated form of IL1F10 may undergo additional processing before becoming an active interleukin. This event is a black box because the precise cleavage site of IL1F10 and requirement of additional processing steps are uncertain.
Equation: IL1F10 (IL38) → IL1F10(1-?) (IL38) + IL1F10(?-152) (IL38)
Location: extracellular region
PMID: 26701127, 11747621, 11278614, 26892022
Followed by: step 4

4. IL1F10(?-152) binds IL1RAPL1
Interleukins are immunomodulatory proteins that elicit a wide array of responses in cells and tissues. Interleukin 1 family member 10 (IL1F10, IL 38) is a member of the IL1 family (Lin et al. 2001, Bensen et al. 2001). IL1F10 is selectively produced by human apoptotic cells (Mora et al. 2016) and human epidermal keratinocytes (based on mRNA studies) (Boutet M A et al. 2016). IL1F10 can bind to interleukin 1 receptor like 2 (IL1RL2) and may result in the suppression of IL 17 and IL 22 and induction of IL 6 production (van de Veerdonk et al. 2012, Mora et al. 2016). IL1F10 is synthesized as precursors that require N terminal processing to attain full receptor agonist or antagonist function (Mora et al. 2016). Both full length (1 – 152 amino acids) and N terminal truncated (20 – 152 amino acids) IL1F10 can bind Interleukin 1 receptor accessory protein like 1 (IL1RAPL1) (Mora et al. 2016). The binding affinity of truncated IL1F10 is much higher than that of the full length. However, binding of the full length or truncated forms has distinct outcomes; the former induces IL6 and the latter suppresses IL6 via JNK and AP1 signaling (Mora et al. 2016).
Equation: IL1RAPL1 [plasma membrane] + IL1F10(?-152) (IL38) [extracellular region] → IL1F10(?-152):IL1RAPL1 [plasma membrane]
PMID: 22315422, 26701127, 11747621, 11278614, 26892022

5. IL1F10 binds IL1RL2
Interleukins are immunomodulatory proteins that elicit a wide array of responses in cells and tissues. Interleukin 1 family member 10 (IL1F10, IL 38) is a member of the IL1 family (Lin et al. 2001, Bensen et al. 2001). IL1F10 is produced in Human apoptotic cells (Mora et al. 2016) and human epidermal keratinocytes (based on mRNA studies) (Boutet M A et al. 2016). IL1F10 can bind to interleukin 1 receptor like 2 (IL1RL2, IL 36R, IL1Rrp2, IL1R6). This binding has biological consequences similar to another IL1RL2 ligand IL 36 receptor antagonist (IL 36Ra), such as suppression of IL17 and IL22 and induction of IL6 production (van de Veerdonk et al. 2012, Mora et al. 2016). Ultimately, these events lead to suppression of cytokine production in several types of immune cells resulting in reduced inflammation.
Equation: IL1RL2 (IL36R) [plasma membrane] + IL1F10 (IL38) [extracellular region] → IL1F10:IL1RL2 [plasma membrane]
Where:
  IL1F10:IL1RL2 = complex of IL1RL2 (IL36R), IL1F10 (IL38)
PMID: 22315422, 26701127, 11747621, 11278614, 26892022

Members (4): IL1RAPL1, IL36R, IL38, MAPK8

These steps make up the pathway: Interleukin-38 signaling
Reactome R-HSA-9007892; GO: cellular response to cytokine stimulus (GO:0071345)

Part of: Interleukin-1 family signaling

Interleukins are immunomodulatory proteins that elicit a wide array of responses in cells and tissues. Interleukin 1 family member 10 (IL1F10, IL 38) is a member of the IL1 family (Lin et al. 2001, Bensen et al. 2001). IL1F10 is selectively produced by human apoptotic cells (Mora et al. 2016) and human epidermal keratinocytes (based on mRNA studies) (Boutet M A et al. 2016). IL1F10 can bind to interleukin 1 receptor like 2 (IL1RL2) and may result in the suppression of IL 17 and IL 22 and induction of IL 6 production (van de Veerdonk et al. 2012, Mora et al. 2016). IL1F10 is synthesized as precursors that require N terminal processing to attain full receptor agonist or antagonist function (Mora et al. 2016). Both full length (1 – 152 amino acids) and N terminal truncated (20 – 152 amino acids) IL1F10 can bind Interleukin 1 receptor accessory protein like 1 (IL1RAPL1) (Mora et al. 2016). The binding affinity of truncated IL1F10 is much higher than that of the full length. However, binding of the full length or truncated forms has distinct outcomes; the former induces IL6 and the latter suppresses IL6 via JNK and AP1 signaling (Mora et al. 2016).
PMID: 22315422, 10882729, 26701127, 11747621, 15123616, 11278614, 26892022, 25873772